Schematic of a proposed model for GLP1-mediated signaling pathway protecting cardiomyocytes from PA-induced lipotoxicity
GLP1 protects cardiomyocytes from palmitate-induced apoptosis via Akt/GSK3b/b-catenin pathway. Ying Ying, et al. J Mol Endocrinol. 2015 Dec;55(3):245-262. PMC4621609, F10

Schematic of a proposed model for GLP1-mediated signaling pathway protecting cardiomyocytes from PA-induced lipotoxicity. PA, palmitate.

Text mining of the figure suggests these Homo sapiens genes: CD36, CTNNB1, BCL2
